MNXR154933: Baeyer-villiger monooxygenase

Reaction: 2 3 Decanone (MNXM1092756) + 2 O2 (MNXM735438) + 2 NADPH (MNXM738702) = Ethyl octanoate (MNXM1092964) + Heptyl propionate (MNXM1093202) + 2 NADP(+) (MNXM5) + 2 H2O (WATER)
Not balanced or not checked.
Compounds:
- 3 Decanone (MNXM1092756; biggM:d3one)
- O2 (MNXM735438; chebi:15379), O2, charge 0, SMILES O=O
- NADPH (MNXM738702; chebi:57783), C21H26N7O17P3, charge -4, SMILES NC(=O)C1=CN([C@@H]2O[C@H](COP(=O)([O-])OP(=O)([O-])OC[C@H]3O[C@@H](N4C=NC5=C4N=CN=C5N)[C@H](OP(=O)([O-])[O-])[C@@H]3O)[C@@H](O)[C@H]2O)C=CC1
- Ethyl octanoate (MNXM1092964; biggM:ethoc)
- Heptyl propionate (MNXM1093202; biggM:hpppa)
- NADP(+) (MNXM5; chebi:58349), C21H25N7O17P3, charge -3, SMILES NC(=O)C1=CC=C[N+]([C@@H]2O[C@H](COP(=O)([O-])OP(=O)([O-])OC[C@H]3O[C@@H](N4C=NC5=C4N=CN=C5N)[C@H](OP(=O)([O-])[O-])[C@@H]3O)[C@@H](O)[C@H]2O)=C1
- H2O (WATER; mnx:WATER), H2O, charge 0, SMILES [H]O[H]

The same reaction in each source database:
- BiGG BVMO3 (Baeyer-villiger monooxygenase): H2O H2O + Nicotinamide adenine dinucleotide phosphate + 0.5 Heptyl propionate + 0.5 Ethyl octanoate = H+ + Nicotinamide adenine dinucleotide phosphate - reduced + O2 O2 + 3 Decanone
